Curated chemical-gene interactions, Comparative Toxicogenomics Database
Organism: Xenopus tropicalis

The compound results in increased expression of mRNA:
- AMELX, APMAP, ATP12AL, CDO1, CLDN14, COL4A5, COX4I2, CYP26A1, CYP26B1, DAPL1, FMR1, GLUL, HOXA1, HOXA5, HOXB5, HOXB6, HOXC3, HOXC5, HOXD1, HOXD4, IGF3, IGFBP1, PCK1, PCSK9, RHCG, RIPPLY3, SBK1, TEX11, TGM2, TLL2, UCP1 (PMID 28689802)

The compound results in decreased expression of mRNA:
- ALDH3B1, CAPN3, CRISP1, CRYBA2, ENDOU, GJE1, GNAT1, IL10RA, LIM2, MIP, NRL, OPN1SW, PDE6G, PMP2, PRSS29, RBP3, RCVRN, RDH5, RGR, RHO, RPE65, SAG, XA-1 (PMID 28689802)

Compound: Tretinoin (MeSH D014212)
